Organism: Corynebacterium aurimucosum (strain ATCC 700975 / DSM 44827 / CIP 107346 / CN-1) (Corynebacterium nigricans)

Member: Bifunctional protein FolD, gene folD (cauri_0510), UniProt C3PLA3, EC 1.5.1.5, 3.5.4.9
  (6R)-5,10-methylene-5,6,7,8-tetrahydrofolate + NADP(+) = (6R)-5,10-methenyltetrahydrofolate + NADPH [RHEA:22812]
  (6R)-5,10-methenyltetrahydrofolate + H2O = (6R)-10-formyltetrahydrofolate + H(+) [RHEA:23700]
  Function: Catalyzes the oxidation of 5,10-methylenetetrahydrofolate to 5,10-methenyltetrahydrofolate and then the hydrolysis of 5,10-methenyltetrahydrofolate to 10-formyltetrahydrofolate.
  Evidence for the pathway: by sequence model

Pathway: tetrahydrofolate interconversion (one-carbon metabolism) in Corynebacterium aurimucosum (strain ATCC 700975 / DSM 44827 / CIP 107346 / CN-1) (Corynebacterium nigricans).
